PI3K-AKT-mTOR signaling and therapeutic opportunities in prostate cancer
Organism: Homo sapiens. WikiPathways WP3844.
Classified as: signaling pathway; prostate cancer; disease pathway; phosphatidylinositol 3-kinase signaling pathway; phosphatidylinositol 3-kinase-Akt signaling pathway; cancer pathway

This pathway is based on figure 1 from Merritt et al. (See Bibliography). The PI3K-AKT-mTOR signaling pathway has been shown to have a significant correlation with the development of castration-resistant prostate cancer. The signaling pathway regulates many cellular processes such as protein synthesis, proliferation, survival, metabolism, and differentiation, all factors that would increase a cancerous cell's ability to survive. Scientists have explored the use of various inhibitors for different parts of the signaling pathway, and have been faced with varying success. 


Proteins on this pathway have targeted assays available via the CPTAC Assay Portal.

Steps of the pathway (the order is not curated; it follows the arrows of the diagram):
1. (Receptor Tyrosine Kinases, G Protein-coupled Receptors, HRAS, NRAS, KRAS) leads to PIK3CA:PIK3CB:PIK3R1:PIK3R2:PIK3R3:PIK3CG complex (dashed line)
2. PI3K inhibitors inhibits PIK3CA:PIK3CB:PIK3R1:PIK3R2:PIK3R3:PIK3CG complex
3. PDK1 leads to AKT (AKT1)
4. AKT (AKT1) leads to (FOXO3, FOXO1, BAD, p27 (CDKN1B), GSK3B, FOXO4)
5. AKT (AKT1) inhibits TSC2
6. AKT (AKT1) leads to eNOS (NOS3)
7. TSC2 inhibits RHEB
8. RHEB leads to mTORC1 (MLST8:RAPTOR (RPTOR):MTOR complex)
9. mTORC1 (MLST8:RAPTOR (RPTOR):MTOR complex) leads to FIP200 (RB1CC1):ULK1:ATG13 complex
10. mTORC1 (MLST8:RAPTOR (RPTOR):MTOR complex) leads to TFEB
11. mTORC1 (MLST8:RAPTOR (RPTOR):MTOR complex) leads to S6K1 (GSK3B)
12. mTORC1 (MLST8:RAPTOR (RPTOR):MTOR complex) leads to GRB10
13. mTORC1 (MLST8:RAPTOR (RPTOR):MTOR complex) inhibits 4EBP1 (EIF4EBP1)
14. AKT inhibitors inhibits AKT (AKT1)
15. ATP site mTOR inhibitors inhibits mTORC2 (MLST8:MTOR:RICTOR:MAPKAP1 complex)
16. ATP site mTOR inhibitors inhibits mTORC1
17. mTORC2 (MLST8:MTOR:RICTOR:MAPKAP1 complex) leads to AKT (AKT1)
18. Allosteric mTOR inhibitors inhibits mTORC1 (dashed line)
19. PIP2 leads to PIP3 (catalysed by PIK3CA:PIK3CB:PIK3R1:PIK3R2:PIK3R3:PIK3CG complex)
20. PIP3 leads to PIP2 (catalysed by PTEN)
21. PIP3 leads to AKT (AKT1)

Gene products (32): TSC2, MLST8, NOS3, GRB10, RPTOR, FOXO3, AKT1, TFEB, FOXO1, RB1CC1, PTEN, BAD, ULK1, PDK1, EIF4EBP1, MTOR, CDKN1B, GSK3B, ATG13, RHEB, RICTOR, FOXO4, PIK3CA, PIK3CB, PIK3R1, PIK3R2, PIK3R3, PIK3CG, HRAS, NRAS, KRAS, MAPKAP1

Small molecules: PIP3 (HMDB0010147), PIP2 (HMDB0010035)

References:
- Merritt P Edlind et al. (2014) PI3K-AKT-mTOR singaling in prostate cancer progression and androgen deprivation therapy resistance NIH. PMID 24759575